Causal activity model. Organism: Mus musculus.

1. activity of Comt [mutant phenotype: PMID 24509724]
   is causally upstream of or within visual learning [mutant phenotype: PMID 24509724]
2. activity of Comt [mutant phenotype: PMID 24509724]
   is causally upstream of or within fear response [mutant phenotype: PMID 24509724]
3. activity of Comt [mutant phenotype: PMID 24509724]
   is causally upstream of or within cognition [mutant phenotype: PMID 24509724]
4. activity of Comt [mutant phenotype: PMID 24509724]
   is causally upstream of or within startle response [mutant phenotype: PMID 24509724]

Gene products: Comt

Model: Comt mouse PMID:24509724